Ortholog: 14-3-3 protein epsilon
KEGG ortholog K06630
Symbol: YWHAE

Pathways
MAPK signaling pathway - yeast (map04011)
Cell cycle (map04110)
Oocyte meiosis (map04114)
PI3K-Akt signaling pathway (map04151)
Hippo signaling pathway (map04390)
Hippo signaling pathway - fly (map04391)
Cadherin signaling (map04519)
NOD-like receptor signaling pathway (map04621)
Neurotrophin signaling pathway (map04722)
Hepatitis C (map05160)
Viral carcinogenesis (map05203)

Functional classification
KEGG Orthology (KO) > Brite Hierarchies > Protein families: genetic information processing > DNA repair and recombination proteins
KEGG Orthology (KO) > Brite Hierarchies > Protein families: signaling and cellular processes > Exosome
DNA repair and recombination proteins > Eukaryotic type > Check point factors > Other check point factors
Exosome > Exosomal proteins > Proteins found in most exosomes

Genes in model organisms
Homo sapiens (human): YWHAE
Mus musculus (house mouse): Gm2423, Ywhae
Drosophila melanogaster (fruit fly): 14-3-3epsilon
Saccharomyces cerevisiae (budding yeast): BMH2, BMH1
Arabidopsis thaliana (thale cress): GRF10, GRF12, GRF11, GF14_PHI, GRF13, GRF2, GRF9, GRF7, GRF1, GRF6, GRF5, GRF3, GRF8
Rattus norvegicus (rat): Ywhae
Danio rerio (zebrafish): ywhae1, ywhae2
Schizosaccharomyces pombe (fission yeast): rad24, rad25
Oryza sativa japonica (Japanese rice): GF14G, GF14E, GF14F, B0812A04.1, GF14C, GF14A, GF14D

Cross-references
COG: COG5040
TC: 8.A.98.1

References
Tanji M et al. Activation of protein kinase C by purified bovine brain 14-3-3: comparison with tyrosine hydroxylase activation. J Neurochem 63:1908-16 (1994) PMID:7931346
Ren F et al. Hippo signaling regulates Yorkie nuclear localization and activity through 14-3-3 dependent and independent mechanisms. Dev Biol 337:303-12 (2010) doi:10.1016/j.ydbio.2009.10.046
Kakiuchi K et al. Proteomic analysis of in vivo 14-3-3 interactions in the yeast Saccharomyces cerevisiae. Biochemistry 46:7781-92 (2007) doi:10.1021/bi700501t
Conklin DS et al. 14-3-3 proteins associate with cdc25 phosphatases. Proc Natl Acad Sci U S A 92:7892-6 (1995) PMID:7644510
Keicher J et al. Arabidopsis 14-3-3 epsilon members contribute to polarity of PIN auxin carrier and auxin transport-related development. Elife 6:e24336 (2017) doi:10.7554/eLife.24336
